A KEGG ortholog group

Pathways:
- Malaria (map05144)

Name of this ortholog: merozoite surface protein 5
KEGG ortholog K13842
Symbol: MSP5

References:
- Black CG et al. Identification of the Plasmodium chabaudi homologue of merozoite surface proteins 4 and 5 of Plasmodium falciparum. Infect Immun 67:2075-81 (1999) PMID:10225857
